Ligand: isobutyric acid
Type: metabolite

Targets:
1. FFA2 receptor [FFAR2] (agonist, full agonist; pEC50 3.2-3.8; human; PMID 12711604)
2. FFA3 receptor [FFAR3] (agonist, full agonist; pEC50 4.3-4.8; human; PMID 12496283, 14722361)